Proposed model for suppressed P
Autophagy plays a protective role during Pseudomonas aeruginosa-induced apoptosis via ROS–MAPK pathway. Lu Han, et al. Innate Immun. 2020 Oct;26(7):580-591. PMC7556189, F6

Proposed model for suppressed P. aeruginosa-induced apoptosis in RAW264.7 cells by activation of autophagy. The invasion of P. aeruginosa markedly increases abundance of apoptosis and autophagy in RAW264.7 cells. Rapamycin stimulates autophagy effectively and eliminates the accumulation of ROS which would reduce cellular damage caused by oxidative. Then the activated MAPK signalling components and their down-stream target gene further regulate apoptosis associated proteins Bax, Bcl-2, Cytc, caspase-9, caspase-3 and PARP production. Consequently, the activated autophagy suppresses P. aeruginosa-induced apoptosis in RAW264.7 cells.

Text mining of the figure suggests these Homo sapiens genes: PARP1, COL11A2, PARP2, PARP3, PARP4, PARP6, PARP8, PARP9, PARP10, PARP11, PARP12, PARP14, PARP15, PARP16, TNKS, TNKS2, TIPARP, MAPK8, MAPK9, MAPK10, CRK, MAPK14, MAPK1, AIMP2, GRAP2, AHSA1, POLDIP2, MAPK11, MAPK12, MAPK13, EPHB2, MAPK3, BCL2
